EC 4.3.3.7: 4-hydroxy-tetrahydrodipicolinate synthase (BRENDA) (part 1 of 6)
Reaction: pyruvate + L-aspartate-4-semialdehyde = (2S,4S)-4-hydroxy-2,3,4,5-tetrahydrodipicolinate + H2O
Class: Lyases > Carbon-nitrogen lyases > Amine-lyases
Synonyms: Aq_1143, AT2G45440, BA3935 gene product, cDHDPS, CjDHDPS, DapA, DapA2, DHDPA synthase, DHDPS, DHDPS2, dihydro-dipicolinic acid synthase, dihydrodipicolinate synthase, dihydrodipicolinic acid synthase, dihydrodipocolinate synthase, dihydropicolinate synthetase, EC 4.2.1.52, FaDHDPS, HTPA synthase, More, MosA, MosA protein, MRSA-DHDPS, PA1010, pyruvate-aspartic semialdehyde condensing enzyme, Rv2753c, synthase, dihydrodipicolinate, VEG81, Vegetative protein 81
BRENDA pathways: lysine metabolism
MetaCyc pathways: L-lysine biosynthesis I; L-lysine biosynthesis II; L-lysine biosynthesis III; L-lysine biosynthesis VI; dipicolinate biosynthesis

Bakhiet, N.; Forney, F.W.; Stahly, D.P.; Daniels, L. Lysine biosynthesis in Methanobacterium thermoautotrophicum is by the diaminopimelic acid pathway (1984), Curr. Microbiol., 10, 195-198.
Organisms: Methanothermobacter thermautotrophicus
Substrates and products: L-aspartate-4-semialdehyde + pyruvate -> dihydrodipicolinate + H2O
Inhibitors (-): L-lysine

Kumpaisal, R.; Hashimoto, T.; Yamada, Y. Purification and characterization of dihydrodipicolinate synthase from wheat suspension cultures (1987), Plant Physiol., 85, 145-151.
Organisms: Triticum aestivum
Protein: wheat
Natural substrates and products: L-aspartate-4-semialdehyde + pyruvate -> ? (biosynthesis of lysine via the diaminopimelate pathway)
Substrates and products: L-aspartate-4-semialdehyde + pyruvate -> dihydrodipicolinate + H2O (D-isomer inactive)
Inhibitors (-): DL-diaminopimelic acid (slightly inhibitory); KCl (1 M, 35% inactivation, 2 M, 55% inactivation); L-arginine (slightly inhibitory); L-lysine; S-(2-aminoethyl)-L-cysteine; threo-4-hydroxy-L-lysine
KM: 0.8 mM for L-aspartate-4-semialdehyde; 11.7 mM for pyruvate
Source tissue: cell suspension culture
Subunits: tetramer (4 * 32000-34000, SDS-PAGE)
Molecular weight: 123000 Da (gel filtration)
pH optimum: 8
Thermal stability: 60 °C (1 min, 50% loss of activity, 5 min, complete inactivation)

Wallsgrove, R.M.; Mazelis, M. Spinach leaf dihydrodipicolinate synthase: partial purification and characterization (1981), Phytochemistry, 20, 2651-2655.
Organisms: Pisum sativum, Spinacia oleracea
Protein: pea [Pisum sativum]; spinach [Spinacia oleracea]
Natural substrates and products: L-aspartate-4-semialdehyde + pyruvate -> ? [Spinacia oleracea]
Substrates and products: L-aspartate-4-semialdehyde + pyruvate -> dihydrodipicolinate + H2O [Spinacia oleracea, Pisum sativum]
Inhibitors (-): isoleucine (5 mM, significant inhibition) [Spinacia oleracea]; L-arginine [Pisum sativum]; L-arginine (5 mM, significant inhibition) [Spinacia oleracea]; L-lysine (0.1 mM, complete inhibition, I0.5: 0.02 mM) [Spinacia oleracea]; S-(2-aminoethyl)-L-cysteine [Pisum sativum]; S-(2-aminoethyl)-L-cysteine (I0.5: 0.4 mM) [Spinacia oleracea]
KM: 1 mM for L-aspartate-4-semialdehyde [Spinacia oleracea]
Source tissue: leaf [Spinacia oleracea]
Molecular weight: 115000 Da (gel filtration) [Spinacia oleracea]
Storage: -20°C, 25% loss of activity per week [Spinacia oleracea]
Purification: partial [Spinacia oleracea]

Mazelis, M.; Watley, F.R.; Whatley, J. The enzymology of lysine biosynthesis in higher plants. The occurrence, characterization and some regulatory properties of dihydrodipicolinate synthase (1977), FEBS Lett., 84, 236-240.
Organisms: Brassica sp., Cucurbita sp., Solanum tuberosum, Phaseolus sp., Spinacia oleracea, Triticum aestivum, Zea mays
Protein: cabbage [Brassica sp.]; bean [Phaseolus sp.]; spinach [Spinacia oleracea]; wheat [Triticum aestivum]; corn [Zea mays]
Substrates and products: L-aspartate-4-semialdehyde + pyruvate -> dihydrodipicolinate + H2O [Triticum aestivum, Spinacia oleracea, Zea mays, Solanum tuberosum, Cucurbita sp., Phaseolus sp., Brassica sp.]
Inhibitors (-): L-arginine [Spinacia oleracea]; L-arginine (1 mM, 69% inhibition) [Triticum aestivum]; L-homoserine (1 mM, 13% inhibition) [Triticum aestivum]; L-lysine [Spinacia oleracea, Triticum aestivum, Zea mays]
KM: 1 mM for L-aspartate-4-semialdehyde [Triticum aestivum, Spinacia oleracea]
Source tissue: fruit [Cucurbita sp.]; germ [Triticum aestivum]; leaf [Spinacia oleracea, Zea mays, Solanum tuberosum, Brassica sp.]; seedling [Zea mays]; shoot [Phaseolus sp.]; tuber [Solanum tuberosum]
pH optimum: 7.9-8.2 [Triticum aestivum]

Halling, S.M.; Stahly, D.P. Dihydrodipicolinic acid synthase of Bacillus licheniformis. Quaternary structure, kinetics, and stability in the presence of sodium chloride and substrates (1976), Biochim. Biophys. Acta, 452, 580-596.
Organisms: Bacillus licheniformis
Substrates and products: L-aspartate-4-semialdehyde + pyruvate -> dihydrodipicolinate + H2O
KM: 2.5-3 mM for pyruvate; 5 mM for L-aspartate-4-semialdehyde
Subunits: tetramer (4 * 28000, SDS-PAGE)
Molecular weight: 28000 Da (4 * 28000, SDS-PAGE); 108000-117000 Da (gel filtration)
Thermal stability: 74-79 °C (inactivation energy: 117000 cal/mol, change in free energy, DELTAF: 23400 cal/mol, change in enthalpy, DELTAH: 113500 cal/mol, change in entropy DELTAS: 259 cal/degre e/mol); 80 °C (no reactivation after heating to 80°C, pyruvate increases thermostability)
Storage: 2-4°C

Yamakura, F.; Ikeda, Y.; Kimura, K.; Sasakawa, T. Partial purification and some properties of pyruvate-aspartic semialdehyde condensing enzyme from sporulating Bacillus subtilis (1974), J. Biochem., 76, 611-621.
Organisms: Bacillus subtilis
Substrates and products: L-aspartate-4-semialdehyde + pyruvate -> dihydrodipicolinate + H2O
Metals and ions: no effect: Cd2+, Mg2+, Mn2+, Zn2+
Activators (+): isocitric acid (activation)
Inhibitors (-): DL-diaminopimelic acid; glyoxylic acid; L-lysine (no inhibition); not inhibitory: ATP, ADP, AMP, citric acid, L-malic acid, 2-oxoglutaric acid, fumaric acid, succinic acid, L-glutamic acid, L-threonine
KM: 1.07 mM for pyruvate; 3.13 mM for L-aspartate-4-semialdehyde
Specific activity: 458 µmol/min/mg
Molecular weight: 124000 Da (gel filtration)
pH optimum: 9.5
Storage: -20°C
Purification: partial

Shedlarski, J.G. Pyruvate-aspartic semialdehyde condensing enzyme (Escherichia coli) (1971), Methods Enzymol., 17B, 129-134.
Organisms: Escherichia coli
Substrates and products: L-aspartate-4-semialdehyde + pyruvate -> dihydrodipicolinate + H2O; no reaction with oxaloacetic acid, phosphoenolpyruvate, glutamic semialdehyde, N-acetylaspartic semialdehyde, succinic semialdehyde
Inhibitors (-): L-lysine (Ki: 0.21 mM)
Ki: 0.21 mM for L-lysine
KM: 0.13 mM for pyruvate; 0.25 mM for L-aspartate-4-semialdehyde
Localisation: cytosol
pH optimum: 8.4
Stability: repeated freezing/thawing causes loss of activity
Storage: -20°C, 0.06 M phosphate buffer, pH 7.5, 3 months, no loss of activity

Webster, F.H.; Lechowich, R.V. Partial purification and characterization of dihydrodipicolinic acid synthetase from sporulating Bacillus megaterium (1970), J. Bacteriol., 101, 118-126.
Organisms: Priestia megaterium
Substrates and products: L-aspartate-4-semialdehyde + pyruvate -> dihydrodipicolinate + H2O
Activators (+): 2-mercaptoethanol (activation); cysteine (activation)
Inhibitors (-): L-lysine (no inhibition); not inhibitory: iodoacetate, iodoacetamide, p-chloromercuribenzoate
KM: 0.46 mM for L-aspartate-4-semialdehyde; 0.5 mM for pyruvate
Source tissue: sporulating cell
pH optimum: 7.7
pH stability: 6.5-8 (pH 6.5, half-life: 5.3 min, pH 8..0, half-life: 20 min); 10.5 (maximal thermal stability at this pH)
Thermal stability: 60 °C (inactivation energy: 67300 cal/mol, change in free energy, DELTAF: 22500 cal/mol, change in enthalpy, DELTAH: 66700 cal/mol, change in entropy DELTAS: 133 cal/degree/mol); 75 °C (pyruvate increases the half-life from 2.7 to 18.3 min)
Storage: -20°C, pH 6.5
Purification: partial

Shedlarski, J.G.; Gilvarg, C. The pyruvate-aspartic semialdehyde condensing enzyme of Escherichia coli (1970), J. Biol. Chem., 245, 1362-1373.
Organisms: Escherichia coli
Substrates and products: L-aspartate-4-semialdehyde + pyruvate -> dihydrodipicolinate + H2O
kcat: 223 s-1 for L-aspartate-4-semialdehyde
Specific activity: 100 µmol/min/mg
Molecular weight: 134000 Da (calculation from sedimentation and diffusion coefficient, Stokes' radius)
Stability: repeated freezing/thawing causes loss of activity
Storage: -20°C, 0.06 M phosphate buffer, pH 7.5, 3 months, no loss of activity

Stahly, D.P. Dihydrodipicolinic acid synthase of Bacillus licheniformis (1969), Biochim. Biophys. Acta, 191, 439-451.
Organisms: Bacillus licheniformis
Substrates and products: L-aspartate-4-semialdehyde + pyruvate -> dihydrodipicolinate + H2O
KM: 0.765 mM for L-aspartate-4-semialdehyde
pH optimum: 8
Stability: NaCl required for stability, the amount is inversely proportional to the protein concentration
Storage: pH 8.0, 2 M NaCl

Frisch, D.A.; Gengenbach, B.G.; Tommy, A.M.; Sellner, J.M.; Somers, D.A.; Myers, D.E. Isolation and characterization of dihydrodipicolinate synthase from maize (1991), Plant Physiol., 96, 444-452.
Organisms: Zea mays
Protein: corn
Natural substrates and products: L-aspartate-4-semialdehyde + pyruvate -> ?
Substrates and products: L-aspartate-4-semialdehyde + pyruvate -> dihydrodipicolinate + H2O
Inhibitors (-): L-lysine; lysine ethyl ester; PMSF; S-(2-aminoethyl)-L-cysteine; threo-4-hydroxy-L-lysine
KM: 0.6 mM for L-aspartate-4-semialdehyde
Source tissue: cell suspension culture; leaf
Subunits: alpha,beta or alpha2beta; tetramer (4 * 37000-38000 + x * 72000, the 72000 Da subunit possibly modifies the structure and kinetic properties, SDS-PAGE)
Molecular weight: 72000 Da (4 * 37000-38000 + x * 72000, the 72000 Da subunit possibly modifies the structure and kinetic properties, SDS-PAGE); 130000 Da (non-denaturing PAGE)
Storage: 4°C, 20 mM bis-Tris propane buffer, pH 8.0, 10 mM pyruvate, 300 mM NaCl, 0.01% NaN3, 3 weeks, 20% loss of activity

Laber, B.; Gomis-Rueth, F.X.; Romao, M.J.; Huber, R. Escherichia coli dihydrodipicolinate synthase. Identification of the active site and crystallization (1992), Biochem. J., 268, 691-695.
Organisms: Escherichia coli
Reaction and mechanism: pyruvate + L-aspartate-4-semialdehyde = (2S,4S)-4-hydroxy-2,3,4,5-tetrahydrodipicolinate + H2O (pyruvate binds to the enzyme first by forming a Schiff base with the epsilon-amino group of Lys161. After release of the first water molecule L-aspartate-4-semialdehyde binds to the active site and the condensation reaction to form 2,3-dihydrodipicolinate takes place)
Natural substrates and products: L-aspartate-4-semialdehyde + pyruvate -> ? (synthesis of the precursor of dipicolinic acid which plays a key role in bacterial sporulation process)
Substrates and products: L-aspartate-4-semialdehyde + pyruvate -> dihydrodipicolinate + H2O; pyruvate + DL-aspartate-4-semialdehyde -> (2S,4S)-4-hydroxy-2,3,4,5-tetrahydrodipicolinate + H2O
Inhibitors (-): 3-Bromopyruvate; dipicolinic acid (1.2 mM, 50% inhibition); L-lysine (1 mM, 50% inhibition); S-(2-aminoethyl)-L-cysteine (4.6 mM, 50% inhibition)
Ki: 1 mM for L-lysine; 1.2 mM for dipicolinic acid; 4.6 mM for S-(2-aminoethyl)-L-cysteine
KM: 0.55 mM for DL-aspartate-4-semialdehyde; 0.57 mM for pyruvate
Subunits: tetramer (4 * 32000, Lys161 is the active site, SDS-PAGE)
Molecular weight: 32000 Da (4 * 32000, Lys161 is the active site, SDS-PAGE); 112000 Da (gel filtration)
Storage: -20°C, addition of glycerol, several months, no loss of activity

Mirwaldt, C.; Korndoerfer, I.; Huber, R. The crystal structure of dihydrodipicolinate synthase from Escherichia coli at 2.5 A resolution (1995), J. Mol. Biol., 246, 227-239.
Organisms: Escherichia coli
Substrates and products: L-aspartate-4-semialdehyde + pyruvate -> dihydrodipicolinate + H2O
Crystal structure: crystal structure at 2.5 A resolution

Selli, A.; Crociani, F.; DiGioia, D.; Fava, F.; Crisetig, G.; Matteuzzi, D. Regulation of dihydrodipicolinate synthase and diaminopimelate decarboxylase activity in Bacillus stearothermophilus (1994), Ital. J. Biochem., 43, 29-35.
Organisms: Geobacillus stearothermophilus
Natural substrates and products: L-aspartate-4-semialdehyde + pyruvate -> ? (first enzyme in the meso-diaminopimelate and L-lysine branch of the aspartate pathway)
Substrates and products: L-aspartate-4-semialdehyde + pyruvate -> dihydrodipicolinate + H2O
Inhibitors (-): isoleucine (not inhibitory); L-lysine (no inhibition); not inhibitory: L-Thr, L-Met
pH optimum: 9
Temperature optimum: 45 °C

Dereppe, C.; Bold, G.; Ghisalba, O.; Ebert, E.; Schaer, H.P. Purification and characterization of dihydrodipicolinate synthase from pea (1991), Plant Physiol., 98, 813-821.
Organisms: Pisum sativum
Protein: pea
Substrates and products: L-aspartate-4-semialdehyde + pyruvate -> dihydrodipicolinate + H2O
Activators (+): (2R,3S,6S)-2,6-diamino-3-hydroxyheptanedioic acid (134% of the activity without); (2R,6S)-2,6-diamino-2-methyl-3-heptenedioic acid (110% of the activity without); (2R,6S/S)-2,6-diamino-6-phosphonohexanoic acid (113% of the activity without)
Inhibitors (-): 3-Bromopyruvate; 3-bromopyruvate ethyl ester (1.2 mM, 85% inhibition); DL-diaminopimelic acid (1.2 mM, 91% inhibition); L-alpha-(2-aminoethoxyvinyl)-glycine (1.2 mM, 100% inhibition); L-arginine (1.2 mM, 62% inhibition)
KM: 0.4 mM for L-aspartate-4-semialdehyde; 1.7 mM for pyruvate
Source tissue: seedling
Subunits: trimer (3 * 41000, SDS-PAGE)
Molecular weight: 41000 Da (3 * 41000, SDS-PAGE); 127000 Da (gel filtration)
pH optimum: 8
Temperature optimum: 35 °C
Stability: unstable at all stages of purification, not stabilized by dithioerythritol, glycerol, KCl, (NH4)2SO4, sucrose, divalent cations
Storage: -20°C, 15% loss of activity after 4 d

Perl, A.; Shaul, O.; Galili, G. Regulation of lysine synthesis in transgenic potato plants expressing a bacterial dihydrodipicolinate synthase in their chloroplasts (1992), Plant Mol. Biol., 19, 815-823.
Organisms: Escherichia coli, Solanum tuberosum
Protein: potato, increased levels in transgenic plants containing the Escherichia coli gene [Solanum tuberosum]
Substrates and products: L-aspartate-4-semialdehyde + pyruvate -> dihydrodipicolinate + H2O [Escherichia coli, Solanum tuberosum]
Localisation: chloroplast [Solanum tuberosum]
Source tissue: leaf [Solanum tuberosum]; tuber [Solanum tuberosum]
Cloning: expression in Solanum tuberosum [Escherichia coli]

Shaul, O.; Galili, G. Concerted regulation of lysine and threonine synthesis in tobacco plants expressing bacterial feedback-insensitive aspartate kinase and dihydrodipicolinate synthase (1993), Plant Mol. Biol., 23, 759-768.
Organisms: Escherichia coli, Nicotiana tabacum
Protein: tobacco [Nicotiana tabacum]
Substrates and products: L-aspartate-4-semialdehyde + pyruvate -> dihydrodipicolinate + H2O [Escherichia coli, Nicotiana tabacum]
Cloning: expression in Nicotina tabacum [Escherichia coli]

Couper, L.; McKendrick, J.E.; Robins, D.J. Pyridine and piperidine derivatives as inhibitors of dihydrdipicolinic acid synthase, a key enzyme in the diaminopimelate pathway to L-lysine (1994), Bioorg. Med. Chem. Lett., 4, 2267-2272.
Organisms: Escherichia coli
Substrates and products: L-aspartate-4-semialdehyde + pyruvate -> dihydrodipicolinate + H2O
Inhibitors (-): cis-piperidine-2,6-dicarboxylic acid (and derivatives); dipicolinic acid (1 mM, 50% inhibition); dipicolinic acid di-imidate; dipicolinic acid N-oxide (0.8 mM 50% inhibition)
Ki: 0.8 mM for dipicolinic acid N-oxide; 1 mM for dipicolinic acid
Cloning: expression in Escherichia coli

Brinch-Pedersen, H.; Galili, G.; Knudsen, S.; Holm, P.B. Engineering of the aspartate family biosynthetic pathway in barley (Hordeum vulgare L.) by transformation with heterologous genes encoding feed-back-insensitive aspartate kinase and dihydrodipicolinate synthase (1996), Plant Mol. Biol., 32, 611-620.
Organisms: Hordeum vulgare
Protein: barley
Substrates and products: L-aspartate-4-semialdehyde + pyruvate -> dihydrodipicolinate + H2O
Variants: expression of dapA gene of E coli, insensitive to feedback-inhibition by L-lysine
Application: agriculture (expression of dapA gene of E coli, insensitive to feedback-inhibition by L-lysine)

Karsten, W.E. Dihydrodipicolinate synthase from Escherichia coli: pH dependent changes in the kinetic mechanism and kinetic mechanism of allosteric inhibition by L-lysine (1997), Biochemistry, 36, 1730-1739.
Organisms: Escherichia coli
Substrates and products: L-aspartate-4-semialdehyde + pyruvate -> dihydrodipicolinate + H2O
Inhibitors (-): 3-fluoro-2-oxopropanoate; dipicolinic acid; L-lysine; Succinic semialdehyde
KM: kinetic mechanism
Storage: -20°C, 10 mM triethanolamine buffer, pH 7.5, 10 mM 2-mercaptoethanol, stable for at least 6 months

Blickling, S.; Beisel, H.G.; Bozic, D.; Knaeblein, J.; Laber, B.; Huber, R. Structure of dihydrodipicolinate synthase of Nicotiana sylvestris reveals novel quaternary structure (1997), J. Mol. Biol., 274, 608-621.
Organisms: Nicotiana sylvestris
Protein: tobacco
Reaction and mechanism: pyruvate + L-aspartate-4-semialdehyde = (2S,4S)-4-hydroxy-2,3,4,5-tetrahydrodipicolinate + H2O (the reaction is initiated by an nucleophilic attack of the epsilon-amino group of active site lysine to the C2 atom of pyruvate with subsequent imine formation. Tautomerization of the imine to the enamine creates the nucleophile necessary for the attack of the aldehyde group of L-aspartate semialdehyde. Cyclization of the substrate coupled with transamination leads to stepwise detachment from the active site)
Substrates and products: L-aspartate-4-semialdehyde + pyruvate -> dihydrodipicolinate + H2O (product: (4S)-4-hydroxy-2,3,4,5-terahydro-(2S)-dipicolinic acid is the initial but instable product)
Inhibitors (-): L-lysine (discussion of plant inhibition versus bacterial inhibition)
Crystal structure: crystal structure at 2.8 A resolution

Blickling, S.; Knaeblein, J. Feedback inhibition of dihydrodipicolinate synthase enzymes by L-lysine (1997), Biol. Chem., 378, 207-210.
Organisms: Escherichia coli
Reaction and mechanism: pyruvate + L-aspartate-4-semialdehyde = (2S,4S)-4-hydroxy-2,3,4,5-tetrahydrodipicolinate + H2O (ping-pong mechanism, pyruvate binds as a Schiff base to Lys161. After aldol reaction with L-aspartate-4-semialdehyde and transamination the product is released)
Substrates and products: L-aspartate-4-semialdehyde + pyruvate -> dihydrodipicolinate + H2O

Vauterin, M.; Frankhard, V.; Jacobs, M. The Arabidopsis thaliana dhdps gene encoding dihydrodipicolinate synthase, key enzyme of lysine biosynthesis, is expressed in a cell-specific manner (1990), Plant Mol. Biol., 39, 695-708.
Organisms: Arabidopsis thaliana
Substrates and products: L-aspartate-4-semialdehyde + pyruvate -> dihydrodipicolinate + H2O

Bonnassie, S.; Oreglia, J.; Sicard, A.M. Nucleotide sequence of the dapA gene from Corynebacterium glutamicum (1990), Nucleic Acids Res., 18, 6421.
Organisms: Corynebacterium glutamicum
Substrates and products: L-aspartate-4-semialdehyde + pyruvate -> dihydrodipicolinate + H2O

Dobson, R.C.; Gerrard, J.A.; Pearce, F.G. Dihydrodipicolinate synthase is not inhibited by its substrate, (S)-aspartate beta-semialdehyde (2004), Biochem. J., 377, 757-762.
Organisms: Escherichia coli, Escherichia coli XL1-Blue
Protein: expressing the enzyme from a plasmid, gene dapA [Escherichia coli, Escherichia coli XL1-Blue]
Natural substrates and products: (S)-aspartate 4-semialdehyde + pyruvate -> dihydrodipicolinate + H2O (first step in the biosynthesis of lysine, overview) [Escherichia coli, Escherichia coli XL1-Blue]
Substrates and products: (S)-aspartate 4-semialdehyde + pyruvate -> dihydrodipicolinate + H2O [Escherichia coli, Escherichia coli XL1-Blue]; no activity with (R)-aspartate 4-semialdehyde [Escherichia coli, Escherichia coli XL1-Blue]; pyruvate + (R,S)-aspartate-4-semialdehyde -> (2S,4S)-4-hydroxy-2,3,4,5-tetrahydrodipicolinate + H2O [Escherichia coli, Escherichia coli XL1-Blue]
Inhibitors (-): no inhibition by (S)-aspartate 4-semialdehyde, but inhibition occurs by a derivative that is built of the compounbd in the enzyme preparation by ozonolysis [Escherichia coli]
KM: 0.11 mM for (S)-aspartate 4-semialdehyde (pH 8.0, 30°C, with pyruvate) [Escherichia coli]; 0.21 mM for (R,S)-aspartate-4-semialdehyde (pH 8.0, 30°C, with pyruvate) [Escherichia coli]; 0.25 mM for pyruvate (pH 8.0, 30°C, with (S)-aspartate 4-semialdehyde) [Escherichia coli]; 0.3 mM for pyruvate (pH 8.0, 30°C, with (R,S)-aspartate 4-semialdehyde) [Escherichia coli]
Specific activity: 1.11 µmol/min/mg (purified enzyme) [Escherichia coli]
Molecular weight: 31270 Da (mass spectrometry) [Escherichia coli]
pH optimum: 8 (assay at) [Escherichia coli]
Temperature optimum: 30 °C (assay at) [Escherichia coli]
Purification: enzyme expressed from plasmid in strain XL1-Blue, 69fold [Escherichia coli]
Application: biotechnology (enzyme is a target for herbicide and anti-microbial action) [Escherichia coli]
Names used: DHDPS [Escherichia coli]

Dobson, R.C.; Valegard, K.; Gerrard, J.A. The crystal structure of three site-directed mutants of Escherichia coli dihydrodipicolinate synthase: further evidence for a catalytic triad (2004), J. Mol. Biol., 338, 329-339.
Organisms: Escherichia coli
Protein: dapA (P0A6L2)
Reaction and mechanism: pyruvate + L-aspartate-4-semialdehyde = (2S,4S)-4-hydroxy-2,3,4,5-tetrahydrodipicolinate + H2O (ping-pong kinetic and catalytic mechanism involves a catalytic triad which consists of Tyr133, Thr44, and Tyr107, overview)
Natural substrates and products: (S)-aspartate 4-semialdehyde + pyruvate -> dihydrodipicolinate + H2O (branch point reaction in the biosynthesis of lysine)
Substrates and products: (S)-aspartate 4-semialdehyde + pyruvate -> dihydrodipicolinate + H2O
KM: 0.08 mM for pyruvate (mutant T44V, pH 8.0, 30°C); 0.09 mM for (S)-aspartate 4-semialdehyde (mutant T44V, pH 8.0, 30°C); 0.11 mM for (S)-aspartate 4-semialdehyde (wild-type enzyme, pH 8.0, 30°C); 0.16 mM for pyruvate (mutant Y107F, pH 8.0, 30°C); 0.26 mM for pyruvate (wild-type enzyme, pH 8.0, 30°C); 0.58 mM for (S)-aspartate 4-semialdehyde (mutant Y107F, pH 8.0, 30°C); 2.7 mM for (S)-aspartate 4-semialdehyde (mutant Y133F, pH 8.0, 30°C); 35 mM for pyruvate (mutant Y133F, pH 8.0, 30°C)
kcat: 0.12 s-1 for (S)-aspartate 4-semialdehyde (mutant T44V, pH 8.0, 30°C); 0.7 s-1 for (S)-aspartate 4-semialdehyde (mutant Y133F, pH 8.0, 30°C); 10.8 s-1 for (S)-aspartate 4-semialdehyde (mutant Y107F, pH 8.0, 30°C); 124 s-1 for (S)-aspartate 4-semialdehyde (wild-type enzyme, pH 8.0, 30°C)
Specific activity: 0.0034 µmol/min/mg (purified mutant T44V); 0.008 µmol/min/mg (purified mutant Y133F); 0.27 µmol/min/mg (purified mutant Y107F); 1.81 µmol/min/mg (purified wild-type enzyme)
Variants: detailed structural properties of the mutant enzymes based on the crystal structure models; T44V (site-directed mutagenesis, reduced activity, structure is similar to the wild-type enzyme); Y107F (site-directed mutagenesis, reduced activity, structure is similar to the wild-type enzyme); Y133F (site-directed mutagenesis, reduced activity, structure is similar to the wild-type enzyme)
Subunits: tetramer (homotetramer of (alpha/beta)8 barrels, each containing one active site, crystal structure)
Crystal structure: purified recombinant wild-type and mutant enzymes, hanging or sitting drop vapour diffusion method, at 4°C and 21°C, 0.006 ml protein solutions: about 10 mg/ml protein, 1.8 M K2PO4, pH 10.0, N-octyl-beta-R-glucopyranoside 6% w/v, + 2 ml reservoir solution: 1.8 M K2PO4, pH 10.0, 3-4 days, X-ray diffraction structure determination and analysis at 2.35-2.5 A resolution
Cloning: overexpression of wild-type and mutant enzymes in strain XL1-Blue
Purification: recombinant wild-type 5.8fold, recombinant mutant Y107F 17.6fold, recombinant mutant T44V 15.8fold, and recombinant mutant Y133F 18fold
Names used: DHDPS

Dobson, R.C.; Griffin, M.D.; Jameson, G.B.; Gerrard, J.A. The crystal structures of native and (S)-lysine-bound dihydrodipicolinate synthase from Escherichia coli with improved resolution show new features of biological significance (2005), Acta Crystallogr. Sect. D, 61, 1116-1124.
Organisms: Escherichia coli
Protein: dapA (P0A6L2)
Inhibitors (-): (S)-Lys (partial mixed inhibition with respect to pyruvate and partial non-competitive inhibition with resoect to L-aspartate 4-semialdehyde)
Ki: 0.32 mM for (S)-Lys (with respect to L-aspartate 4-semialdehyde); 3.9 mM for (S)-Lys (with respect to pyruvate)
Crystal structure: hanging-drop vapour-diffusion method, crystal struture of native and (S)-lysine-bound dihydropicolinate synthase are presented to 1.9 A and 2.0 A resolution, respectively

Dobson, R.C.; Devenish, S.R.; Turner, L.A.; Clifford, V.R.; Pearce, F.G.; Jameson, G.B.; Gerrard, J.A. Role of arginine 138 in the catalysis and regulation of Escherichia coli dihydrodipicolinate synthase (2005), Biochemistry, 44, 13007-13013.
Organisms: Escherichia coli
Protein: dapA (P0A6L2)
Natural substrates and products: L-aspartate 4-semialdehyde + pyruvate -> dihydrodipicolinate + H2O
Substrates and products: L-aspartate 4-semialdehyde + pyruvate -> dihydrodipicolinate + H2O (branch poit of (S)-lysine biosynthesis)
Inhibitors (-): (S)-lysine (mutant enzymes R138H and R138A show the same IC50 values as the wild-type enzyme, but different partial inhibition patterns)
KM: 0.28 mM for pyruvate (mutant enzyme R138H); 0.45 mM for pyruvate (mutant enzyme R138A); 5.1 mM for L-aspartate 4-semialdehyde (mutant enzyme R138A); 37 mM for L-aspartate 4-semialdehyde (mutant enzyme R138H)
kcat: 0.038 s-1 for pyruvate (mutant enzyme R138H); 0.038 s-1 for L-aspartate 4-semialdehyde (mutant enzyme R138H); 0.149 s-1 for pyruvate (mutant enzyme R138A); 0.149 s-1 for L-aspartate 4-semialdehyde (mutant enzyme R138A)
Variants: R138A (activity is approximately 0.1% of wild-type activity, Km-value for L-aspartate 4-semialdehyde is significantly higher than the wild-type value, shows the same IC50 values as the wild-type enzyme, but different partial inhibition patterns); R138H (activity is approximately 0.1% of wild-type activity, Km-value for L-aspartate 4-semialdehyde is significantly higher than the wild-type value, shows the same IC50 values as the wild-type enzyme, but different partial inhibition patterns)
Subunits: x * 31000, SDS-PAGE
Molecular weight: 31000 Da (x * 31000, SDS-PAGE)
Crystal structure: crystal structure of mutant enzyme R138H and R138A, hanging-drop vapor diffusion method
Names used: DHDPS

Dobson, R.C.; Griffin, M.D.; Roberts, S.J.; Gerrard, J.A. Dihydrodipicolinate synthase (DHDPS) from Escherichia coli displays partial mixed inhibition with respect to its first substrate, pyruvate (2004), Biochimie, 86, 311-315.
Organisms: Escherichia coli
Substrates and products: (S)-aspartate 4-semialdehyde + pyruvate -> dihydrodipicolinate + H2O
Inhibitors (-): (S)-lysine (partial mixed inhibition with respect to its first substrate, pyruvate)
Ki: 0.32 mM for (S)-lysine (versus (S)-aspartate 4-semialdehyde); 3.9 mM for (S)-lysine (versus pyruvate)
KM: 0.11 mM for (S)-aspartate 4-semialdehyde (30°C); 0.26 mM for pyruvate (30°C)
kcat: 124 s-1 for pyruvate (30°C); 124 s-1 for (S)-aspartate 4-semialdehyde (30°C)
Names used: DHDPS

Turner, J.J.; Gerrard, J.A.; Hutton, C.A. Heterocyclic inhibitors of dihydrodipicolinate synthase are not competitive (2005), Bioorg. Med. Chem., 13, 2133-2140.
Organisms: Escherichia coli
Substrates and products: L-aspartate 4-semialdehyde + pyruvate -> dihydrodipicolinate + H2O
Inhibitors (-): (1SR,3R,5S)-1-hydroxy-3,5-bis(methoxycarbonyl)thiomorpholin-1-ium (30 mM, 18% inhibition); (1SS,3R,5S)-1-hydroxy-3,5-bis(methoxycarbonyl)thiomorpholin-1-ium (9 mM, 48% inhibition); (2R,6S)-piperidine-2,6-dicarboxylic acid (IC50: 20 mM, 83% inhibition at 50 mM); (3R,5R)-thiomorpholine-3,5-dicarboxylic acid (50 mM, 32% inhibition); (3R,5R)-thiomorpholine-3,5-dicarboxylic acid 1,1-dioxide (50 mM, 11% inhibition); (3R,5S)-thiomorpholine-3,5-dicarboxylic acid 1,1-dioxide (50 mM, 14% inhibition); 4-oxo-1,4-dihydropyridine-2,6-dicarboxylic acid (i.e. chelidamic acid, IC50: 22 mM, 99% inhibition at 50 mM, uncompetitive inhibitor with respect to both substrates); dimethyl (3R,5R)-thiomorpholine-3,5-dicarboxylate 1,1-dioxide (50 mM, 12% inhibition); dimethyl (3R,5S)-thiomorpholine-3,5-dicarboxylate (50 mM, 36% inhibition); dimethyl chelidamate (IC50: 14 mM. 99% inhibition at 50 mM, noncompetitive with respect to both substrates); dimethyl piperidine-2,6-dicarboxylate; dipicolinic acid (IC50: 20 mM, competitive inhibitor); no inhibition by dipicolinic acid methyl ester, (3R,5S)-thiomorpholine-3,5-dicarboxylic acid compound 20b, (3R,5R)-thiomorpholine-3,5-dicarboxylic acid, compound 23, compound 24b, dimethyl (3R,5S)thiomorpholine-3,5-dicarboxylate 1,1-dioxide
Ki: 6.9 mM for dimethyl chelidamate (with respect to pyruvate); 14 mM for dimethyl chelidamate (with respect to L-aspartate 4-semialdehyde); 22 mM for 4-oxo-1,4-dihydropyridine-2,6-dicarboxylic acid (with respect to pyruvate); 24.8 mM for 4-oxo-1,4-dihydropyridine-2,6-dicarboxylic acid (with respect to L-aspartate 4-semialdehyde)
IC50: 14 mM for dimethyl chelidamate (IC50: 14 mM. 99% inhibition at 50 mM, noncompetitive with respect to both substrates); 20 mM for (2R,6S)-piperidine-2,6-dicarboxylic acid (IC50: 20 mM, 83% inhibition at 50 mM); 20 mM for dipicolinic acid (IC50: 20 mM, competitive inhibitor); 22 mM for 4-oxo-1,4-dihydropyridine-2,6-dicarboxylic acid (i.e. chelidamic acid, IC50: 22 mM, 99% inhibition at 50 mM, uncompetitive inhibitor with respect to both substrates)
KM: 0.14 mM for L-aspartate 4-semialdehyde (pH 8.0); 0.38 mM for pyruvate (pH 8.0)

Blagova, E.; Levdikov, V.; Milioti, N.; Fogg, M.J.; Kalliomaa, A.K.; Brannigan, J.A.; Wilson, K.S.; Wilkinson, A.J. Crystal structure of dihydrodipicolinate synthase (BA3935) from Bacillus anthracis at 1.94 A resolution (2005), Proteins, 62, 297-301.
Organisms: Bacillus anthracis
Protein: Q81WN7
Crystal structure: sitting-drop vapor-diffusion and hanging-drop vapor diffusion
Names used: BA3935 gene product

Kefala, G.; Weiss, M.S. Cloning, expression, purification, crystallization and preliminary X-ray diffraction analysis of DapA (Rv2753c) from Mycobacterium tuberculosis (2006), Acta Crystallogr. Sect. F, 62, 1116-1119.
Organisms: Mycobacterium tuberculosis
Subunits: tetramer
Molecular weight: 120000 Da (gel filtration)
Crystal structure: hanging-drop vapour-diffusion method, crystallizes in a monoclinic crystal form
Cloning: expression in Escherichia coli
Names used: DapA; DHDPS; Rv2753c

Leduc, Y.A.; Phenix, C.P.; Puttick, J.; Nienaber, K.; Palmer, D.R.; Delbaere, L.T. Crystallization, preliminary X-ray diffraction and structure solution of MosA, a dihydrodipicolinate synthase from Sinorhizobium meliloti L5-30 (2006), Acta Crystallogr. Sect. F, 62, 49-51.
Organisms: Sinorhizobium meliloti, Sinorhizobium meliloti L5-30
Subunits: x * 33000, SDS-PAGE [Sinorhizobium meliloti]
Molecular weight: 33000 Da (x * 33000, SDS-PAGE) [Sinorhizobium meliloti]
Crystal structure: crystallization conditions are optimized using vapour diffusion in hanging drops at room temperature. Crystal grown in the presence of pyruvate diffracted X-rays to 2.3 A resolution using synchrotron radiation and belonged to the orthorhombic space group C222(1), with unit-cell parameters a = 69.14, b = 138.87, c = 124.13 A [Sinorhizobium meliloti]
Cloning: recombinant His-tagged protein is expressed in Escherichia coli BL-21(DE3) [Sinorhizobium meliloti]
Names used: MosA [Sinorhizobium meliloti]